Organism: Homo sapiens

Regulation collected from pathway and interaction resources:
MYC (Myc proto-oncogene protein) activates (majority of sources) or inhibits [this gene product] [TransmiR; PMID 23649631, 25519956]
EGR1 (Early growth response protein 1) regulates transcription of [this gene product] [TransmiR; PMID 20811575]
EPAS1 (Endothelial PAS domain-containing protein 1) induces transcription of [this gene product] [TransmiR; PMID 24517586]
GATA1 (Erythroid transcription factor) induces transcription of [this gene product] [TransmiR; PMID 24049083]
GATA2 (Endothelial transcription factor GATA-2) represses transcription of [this gene product] [TransmiR; PMID 24049083]
HIF1A (Hypoxia-inducible factor 1-alpha) induces transcription of [this gene product] [TransmiR; PMID 24517586]
KLF3 (Krueppel-like factor 3) represses transcription of [this gene product] [TransmiR; PMID 23918807]
KMT2A (Histone-lysine N-methyltransferase 2A) induces transcription of [this gene product] [TransmiR; PMID 24824656]
MEF2A (Myocyte-specific enhancer factor 2A) induces transcription of [this gene product] [TransmiR; PMID 26870816]
MEN1 (Menin) induces transcription of [this gene product] [TransmiR; PMID 24824656]
MYCN (N-myc proto-oncogene protein) represses transcription of [this gene product] [TransmiR; PMID 27167114]
NFATC3 (Nuclear factor of activated T-cells, cytoplasmic 3) induces transcription of [this gene product] [TransmiR; PMID 19574461]
RELA (Transcription factor p65) induces transcription of [this gene product] [TransmiR; PMID 26378023]
RUNX1 (Runt-related transcription factor 1) represses transcription of [this gene product] [TransmiR; PMID 19826043]
RUNX2 (Runt-related transcription factor 2) represses transcription of [this gene product] [TransmiR; PMID 20980664]
SON (Protein SON) represses transcription of [this gene product] [TransmiR; PMID 23322776]
SP1 (Transcription factor Sp1) induces transcription of [this gene product] [TransmiR; PMID 27099864]
ZIC1 (Zinc finger protein ZIC 1) represses transcription of [this gene product] [TransmiR; PMID 24457242]

Target: hsa-miR-24-2*
Identifier: MIMAT0004497